Benzododecinium chloride (INN)
KEGG drug D07210

Properties:
* Formula: C21H38N. Cl
* Exact mass: 339.2693
* Mol weight: 339.9861

Efficacy:
* Antiseptic, Desinfectant

Classification:
* Anatomical Therapeutic Chemical (ATC) classification > D DERMATOLOGICALS > D09 MEDICATED DRESSINGS > D09A MEDICATED DRESSINGS > D09AA Medicated dressings with antiinfectives > D09AA05 Benzododecinium

Comment:
* ATC code: D09AA05

Cross-references:
* CAS: 139-07-1
* PubChem: 51091548
* ChEBI: 167208
* LigandBox: D07210
* NIKKAJI: J410.858B
